# DnaA-ATP transcriptional dual regulator (Chromosomal replication initiator protein DnaA, dnaA, UniProt B7V0N6)

Organism: Pseudomonas aeruginosa LESB58

## Function
Plays an important role in the initiation and regulation of chromosomal replication. Binds to the origin of replication; it binds specifically double-stranded DNA at a 9 bp consensus (dnaA box): 5'-TTATC[CA]A[CA]A-3'. DnaA binds to ATP and to acidic phospholipids.